Small RNA: rprA
Species: Escherichia coli K-12 MG1655
Database: sRNATarBase 3
Regulator gene: ncRNA

Activated targets (1):
- rpoS, RNA polymerase sigma factor RpoS: mRNA target, target positions -117..-94; sRNA positions 33..62

Repressed targets (2):
- dgcM (ydaM), diguanylate cyclase DgcM: mRNA target, target positions 3..37; sRNA positions 45..75
- csgD, DNA-binding transcriptional dual regulator CsgD: mRNA target, target positions -119..-108, -98..-84, -14..7; sRNA positions 79..97, 60..74, 28..45
